Glycerophospholipid metabolism in Chlamydomonas reinhardtii
Subsystem of Chang2011_MetabolicNetworkReconstruction_ChlamydomonasReinhardtii (BioModels MODEL1106200000), a genome-scale metabolic model of Chlamydomonas reinhardtii. It holds 73 reactions and 35 genes.

1. CDP-diacylglycerol synthetase (18:1(11Z)/16:0) (CDPDAGS18111Z160)
   CTP + 3 H+ + 1-(11Z)-octadecenoyl,2-hexadecanoyl-sn-glycerol 3-phosphate → CDP-1-(9Z)-octadecenoyl,2-hexadecanoyl-sn-glycerol + Diphosphate  (cytosol)
   Genes: CRv4_Au5.s12.g2861.t1 or CRv4_Au5.s3.g10871.t1

2. CDP-diacylglycerol: myo-inositol 3-phosphatidyltransferase (18:1(11Z)/16:0) (CDIPT18111Z160)
   CDP-1-(9Z)-octadecenoyl,2-hexadecanoyl-sn-glycerol + myo-Inositol → CMP + 2 H+ + 1-Phosphatidyl-D-myo-inositol (1-(11Z)-octadecenoyl,2-hexadecanoyl, 18:1(11Z)/16:0)  (cytosol)
   Genes: CRv4_Au5.s10.g48.t1

3. phosphatidylglycerolphosphate synthase (18:1(11Z)/16:0) (PGPS18111Z160)
   CDP-1-(9Z)-octadecenoyl,2-hexadecanoyl-sn-glycerol + Glycerol 3-phosphate → CMP + Phosphatidylglycerophosphate (1-(11Z)-octadecenoyl,2-hexadecanoyl, 18:1(11Z)/16:0)  (cytosol)
   Genes: CRv4_Au5.s11.g2527.t1 or CRv4_Au5.s13.g5152.t1

4. phosphatidylglycerol phosphate phosphatase (18:1(11Z)/16:0) (PGPP18111Z160)
   H2O + Phosphatidylglycerophosphate (1-(11Z)-octadecenoyl,2-hexadecanoyl, 18:1(11Z)/16:0) → 2 H+ + Phosphatidylglycerol (1-(11Z)-octadecenoyl,2-hexadecanoyl, 18:1(11Z)/16:0) + Phosphate  (cytosol)

5. CDP-diacylglycerol synthetase (18:1(11Z)/16:0), chloroplast (CDPDAGS18111Z160h)
   CTP + 2 H+ + 1-(11Z)-octadecenoyl,2-hexadecanoyl-sn-glycerol 3-phosphate → CDP-1-(9Z)-octadecenoyl,2-hexadecanoyl-sn-glycerol + Diphosphate  (chloroplast)
   Genes: CRv4_Au5.s12.g2861.t1 or CRv4_Au5.s3.g10871.t1

6. phosphatidylglycerolphosphate synthase (18:1(11Z)/16:0), chloroplast (PGPS18111Z160h)
   CDP-1-(9Z)-octadecenoyl,2-hexadecanoyl-sn-glycerol + Glycerol 3-phosphate → CMP + Phosphatidylglycerophosphate (1-(11Z)-octadecenoyl,2-hexadecanoyl, 18:1(11Z)/16:0)  (chloroplast)
   Genes: CRv4_Au5.s11.g2527.t1 or CRv4_Au5.s13.g5152.t1

7. phosphatidylglycerol phosphate phosphatase (18:1(11Z)/16:0), chloroplast (PGPP18111Z160h)
   H2O + Phosphatidylglycerophosphate (1-(11Z)-octadecenoyl,2-hexadecanoyl, 18:1(11Z)/16:0) → 2 H+ + Phosphatidylglycerol (1-(11Z)-octadecenoyl,2-hexadecanoyl, 18:1(11Z)/16:0) + Phosphate  (chloroplast)

8. phosphatidylglycerol palmitate-delta3t-desaturase (18:1(11Z)/16:1(3E)) (PGD3TDS18111Z1613E)
   Oxidized ferredoxin + 4 NADPH + O2 + Phosphatidylglycerol (1-(11Z)-octadecenoyl,2-hexadecanoyl, 18:1(11Z)/16:0) → Reduced ferredoxin + 2 H2O + 4 NADP+ + Phosphatidylglycerol (1-(11Z)-octadecenoyl,2-(3E)-hexadecenoyl, 18:1(11Z)/16:1(3E))  (chloroplast)
   Genes: CRv4_Au5.s16.g6229.t1 or CRv4_Au5.s17.g7064.t1 or CRv4_Au5.s3.g10824.t1 or CRv4_Au5.s6.g13523.t1 or CRv4_Au5.s7.g14133.t1

9. CDP-diacylglycerol synthetase (18:1(9Z)/16:0) (CDPDAGS1819Z160)
   CTP + 3 H+ + 1-(9Z)-octadecenoyl,2-hexadecanoyl-sn-glycerol 3-phosphate → CDP-1-(11Z)-octadecenoyl,2-hexadecanoyl-sn-glycerol + Diphosphate  (cytosol)
   Genes: CRv4_Au5.s12.g2861.t1 or CRv4_Au5.s3.g10871.t1

10. CDP-diacylglycerol: myo-inositol 3-phosphatidyltransferase (18:1(9Z)/16:0) (CDIPT1819Z160)
   CDP-1-(11Z)-octadecenoyl,2-hexadecanoyl-sn-glycerol + myo-Inositol → CMP + 2 H+ + 1-Phosphatidyl-D-myo-inositol (1-(9Z)-octadecenoyl,2-hexadecanoyl, 18:1(9Z)/16:0)  (cytosol)
   Genes: CRv4_Au5.s10.g48.t1

11. phosphatidylglycerolphosphate synthase (18:1(9Z)/16:0) (PGPS1819Z160)
   CDP-1-(11Z)-octadecenoyl,2-hexadecanoyl-sn-glycerol + Glycerol 3-phosphate → CMP + Phosphatidylglycerophosphate (1-(9Z)-octadecenoyl,2-hexadecanoyl, 18:1(9Z)/16:0)  (cytosol)
   Genes: CRv4_Au5.s11.g2527.t1 or CRv4_Au5.s13.g5152.t1

12. phosphatidylglycerol phosphate phosphatase (18:1(9Z)/16:0) (PGPP1819Z160)
   H2O + Phosphatidylglycerophosphate (1-(9Z)-octadecenoyl,2-hexadecanoyl, 18:1(9Z)/16:0) → 2 H+ + Phosphatidylglycerol (1-(9Z)-octadecenoyl,2-hexadecanoyl, 18:1(9Z)/16:0) + Phosphate  (cytosol)

13. CDP-diacylglycerol synthetase (18:1(9Z)/16:0), chloroplast (CDPDAGS1819Z160h)
   CTP + 2 H+ + 1-(9Z)-octadecenoyl,2-hexadecanoyl-sn-glycerol 3-phosphate → CDP-1-(11Z)-octadecenoyl,2-hexadecanoyl-sn-glycerol + Diphosphate  (chloroplast)
   Genes: CRv4_Au5.s12.g2861.t1 or CRv4_Au5.s3.g10871.t1

14. phosphatidylglycerolphosphate synthase (18:1(9Z)/16:0), chloroplast (PGPS1819Z160h)
   CDP-1-(11Z)-octadecenoyl,2-hexadecanoyl-sn-glycerol + Glycerol 3-phosphate → CMP + Phosphatidylglycerophosphate (1-(9Z)-octadecenoyl,2-hexadecanoyl, 18:1(9Z)/16:0)  (chloroplast)
   Genes: CRv4_Au5.s11.g2527.t1 or CRv4_Au5.s13.g5152.t1

15. phosphatidylglycerol phosphate phosphatase (18:1(9Z)/16:0), chloroplast (PGPP1819Z160h)
   H2O + Phosphatidylglycerophosphate (1-(9Z)-octadecenoyl,2-hexadecanoyl, 18:1(9Z)/16:0) → 2 H+ + Phosphatidylglycerol (1-(9Z)-octadecenoyl,2-hexadecanoyl, 18:1(9Z)/16:0) + Phosphate  (chloroplast)

16. phosphatidylglycerol palmitate-delta3t-desaturase (18:1(9Z)/16:1(3E)) (PGD3TDS1819Z1613E)
   Oxidized ferredoxin + 4 NADPH + O2 + Phosphatidylglycerol (1-(9Z)-octadecenoyl,2-hexadecanoyl, 18:1(9Z)/16:0) → Reduced ferredoxin + 2 H2O + 4 NADP+ + Phosphatidylglycerol (1-(9Z)-octadecenoyl,2-(3E)-hexadecenoyl, 18:1(9Z)/16:1(3E))  (chloroplast)
   Genes: CRv4_Au5.s16.g6229.t1 or CRv4_Au5.s17.g7064.t1 or CRv4_Au5.s3.g10824.t1 or CRv4_Au5.s6.g13523.t1 or CRv4_Au5.s7.g14133.t1

17. omega-6 desaturase (18:2(9Z,12Z)/16:0) (PG) (PGW6DS1829Z12Z160)
   Oxidized ferredoxin + 4 NADPH + O2 + Phosphatidylglycerol (1-(9Z)-octadecenoyl,2-hexadecanoyl, 18:1(9Z)/16:0) → Reduced ferredoxin + 2 H2O + 4 NADP+ + Phosphatidylglycerol (1-(9Z,12Z)-octadecadienoyl,2-hexadecanoyl, 18:2(9Z,12Z)/16:0)  (chloroplast)
   Genes: (CRv4_Au5.s13.g4871.t1 and CRv4_Au5.s16.g6229.t1) or (CRv4_Au5.s13.g4871.t1 and CRv4_Au5.s17.g7064.t1) or (CRv4_Au5.s13.g4871.t1 and CRv4_Au5.s3.g10824.t1) or (CRv4_Au5.s13.g4871.t1 and CRv4_Au5.s6.g13523.t1) or (CRv4_Au5.s13.g4871.t1 and CRv4_Au5.s7.g14133.t1)

18. phosphatidylglycerol palmitate-delta3t-desaturase (18:2(9Z,12Z)/16:1(3E)) (PGD3TDS1829Z12Z1613E)
   Oxidized ferredoxin + 4 NADPH + O2 + Phosphatidylglycerol (1-(9Z,12Z)-octadecadienoyl,2-hexadecanoyl, 18:2(9Z,12Z)/16:0) → Reduced ferredoxin + 2 H2O + 4 NADP+ + Phosphatidylglycerol (1-(9Z,12Z)-octadecadienoyl,2-(3E)-hexadecenoyl, 18:2(9Z,12Z)/16:1(3E))  (chloroplast)
   Genes: CRv4_Au5.s16.g6229.t1 or CRv4_Au5.s17.g7064.t1 or CRv4_Au5.s3.g10824.t1 or CRv4_Au5.s6.g13523.t1 or CRv4_Au5.s7.g14133.t1

19. omega-3 desaturase (18:3(9Z,12Z,15Z)/16:0) (PG) (PGW3DS1839Z12Z15Z160)
   Oxidized ferredoxin + 4 NADPH + O2 + Phosphatidylglycerol (1-(9Z,12Z)-octadecadienoyl,2-hexadecanoyl, 18:2(9Z,12Z)/16:0) → Reduced ferredoxin + 2 H2O + 4 NADP+ + Phosphatidylglycerol (1-(9Z,12Z,15Z)-octadecatrienoyl,2-hexadecanoyl, 18:3(9Z,12Z,15Z)/16:0)  (chloroplast)
   Genes: (CRv4_Au5.s1.g1737.t1 and CRv4_Au5.s16.g6229.t1) or (CRv4_Au5.s1.g1737.t1 and CRv4_Au5.s17.g7064.t1) or (CRv4_Au5.s1.g1737.t1 and CRv4_Au5.s3.g10824.t1) or (CRv4_Au5.s1.g1737.t1 and CRv4_Au5.s6.g13523.t1) or (CRv4_Au5.s1.g1737.t1 and CRv4_Au5.s7.g14133.t1)

20. phosphatidylglycerol palmitate-delta3t-desaturase (18:3(9Z,12Z,15Z)/16:1(3E)) (PGD3TDS1839Z12Z15Z1613E)
   Oxidized ferredoxin + 4 NADPH + O2 + Phosphatidylglycerol (1-(9Z,12Z,15Z)-octadecatrienoyl,2-hexadecanoyl, 18:3(9Z,12Z,15Z)/16:0) → Reduced ferredoxin + 2 H2O + 4 NADP+ + Phosphatidylglycerol (1-(9Z,12Z,15Z)-octadecatrienoyl,2-(3E)-hexadecenoyl, 18:3(9Z,12Z,15Z)/16:1(3E))  (chloroplast)
   Genes: CRv4_Au5.s16.g6229.t1 or CRv4_Au5.s17.g7064.t1 or CRv4_Au5.s3.g10824.t1 or CRv4_Au5.s6.g13523.t1 or CRv4_Au5.s7.g14133.t1

21. glycerol-3-phosphate dehydrogenase (NAD) (G3PD1), EC 1.1.1.8, 1.1.1.94
   Dihydroxyacetone phosphate + H+ + NADH ⇌ Glycerol 3-phosphate + NAD+  (chloroplast)
   Genes: CRv4_Au5.s1.g2028.t1 or CRv4_Au5.s1.g2031.t1 or CRv4_Au5.s10.g86.t1 or CRv4_Au5.s2.g9247.t1

22. glycerol-3-phosphate dehydrogenase [NAD(P)] (G3PD2), EC 1.1.1.94
   Dihydroxyacetone phosphate + H+ + NADPH ⇌ Glycerol 3-phosphate + NADP+  (chloroplast)
   Genes: CRv4_Au5.s2.g9247.t1

23. glycerol-3-phosphate oxidase (G3PO), EC 1.1.3.21
   Dihydroxyacetone phosphate + Hydrogen peroxide ⇌ Glycerol 3-phosphate + O2  (chloroplast)
   Genes: CRv4_Au5.s13.g4614.t1

24. serine decarboxylase (SERDC), EC 4.1.1
   H+ + L-Serine → CO2 + Ethanolamine  (cytosol)
   Genes: CRv4_Au5.s1.g1730.t1

25. ethanolamine kinase (ETHAK), EC 2.7.1.82
   ATP + Ethanolamine → ADP + Ethanolamine phosphate + H+  (cytosol)
   Genes: CRv4_Au5.s6.g13229.t1

26. CTP: phosphatidylethanolamine cytidylyltransferase (PETHCT), EC 2.7.7.14
   CTP + Ethanolamine phosphate + H+ → CDPethanolamine + Diphosphate  (cytosol)
   Genes: CRv4_Au5.s12.g3844.t1

27. CDP-ethanolamine: diacylglycerol ethanolamine phosphotransferase (18:0/18:1(9Z)) (ETHAPT1801819Z)
   1,2-Diacyl-sn-glycerol (1-octadecanoyl,2-(9Z)-octadecenoyl, 18:0/18:1(9Z)) + CDPethanolamine → CMP + H+ + phosphatidylethanolamine (18:0/18:1(9Z))  (cytosol)
   Genes: CRv4_Au5.s12.g3833.t1

28. phospholipase A2 (18:0/18:1(9Z)) (PLPSA21801819Z)
   H2O + phosphatidylethanolamine (18:0/18:1(9Z)) → 1-Acyl-sn-glycero-3-phosphoethanolamine (18:0) + H+ + octadecenoate (18:1(9Z))  (cytosol)
   Genes: CRv4_Au5.s10.g155.t1 or CRv4_Au5.s2.g8700.t1 or CRv4_Au5.s3.g10664.t1

29. 1-acylglycerophosphoethanolamine O-acyltransferase (18:0/18:1(9Z)) (1AGPEAT1801819Z)
   1-Acyl-sn-glycero-3-phosphoethanolamine (18:0) + (9Z)-octadecenoyl-coa → CoA + phosphatidylethanolamine (18:0/18:1(9Z))  (cytosol)
   Genes: CRv4_Au5.s17.g7191.t1 or CRv4_Au5.s3.g10800.t1 or CRv4_Au5.s65.g13657.t1

30. phospholipase D (18:0/18:1(9Z)) (PLPSD1801819Z)
   H2O + phosphatidylethanolamine (18:0/18:1(9Z)) → Ethanolamine + H+ + 1-octadecanoyl,2-(9Z)-octadecenoyl-sn-glycerol 3-phosphate  (cytosol)
   Genes: CRv4_Au5.s13.g4899.t1

31. 1-acylglycerophosphoethanolamine O-acyltransferase (18:0/18:2(9Z,12Z)) (1AGPEAT1801829Z12Z)
   1-Acyl-sn-glycero-3-phosphoethanolamine (18:0) + linoleic coenzyme A → CoA + phosphatidylethanolamine (18:0/18:2(9Z,12Z))  (cytosol)
   Genes: CRv4_Au5.s17.g7191.t1 or CRv4_Au5.s3.g10800.t1 or CRv4_Au5.s65.g13657.t1

32. phospholipase A2 (18:0/18:2(9Z,12Z)) (PLPSA21801829Z12Z)
   H2O + phosphatidylethanolamine (18:0/18:2(9Z,12Z)) → 1-Acyl-sn-glycero-3-phosphoethanolamine (18:0) + H+ + linoleic acid (all cis C18:2) n-6  (cytosol)
   Genes: CRv4_Au5.s10.g155.t1 or CRv4_Au5.s2.g8700.t1 or CRv4_Au5.s3.g10664.t1

33. 1-acylglycerophosphoethanolamine O-acyltransferase (18:0/18:3(5Z,12Z,15Z)) (1AGPEAT1801835Z9Z12Z)
   1-Acyl-sn-glycero-3-phosphoethanolamine (18:0) + pinolenyl-coa → CoA + phosphatidylethanolamine (18:0/18:3(5Z,9Z,12Z))  (cytosol)
   Genes: CRv4_Au5.s17.g7191.t1 or CRv4_Au5.s3.g10800.t1 or CRv4_Au5.s65.g13657.t1

34. phospholipase A2 (18:0/18:3(5Z,12Z,15Z)) (PLPSA21801835Z9Z12Z)
   H2O + phosphatidylethanolamine (18:0/18:3(5Z,9Z,12Z)) → 1-Acyl-sn-glycero-3-phosphoethanolamine (18:0) + H+ + pinolenic acid (18:3(5Z,9Z,12Z))  (cytosol)
   Genes: CRv4_Au5.s10.g155.t1 or CRv4_Au5.s2.g8700.t1 or CRv4_Au5.s3.g10664.t1

35. 1-acylglycerophosphoethanolamine O-acyltransferase (18:0/18:4(5Z,9Z,12Z,15Z)) (1AGPEAT1801845Z9Z12Z15Z)
   1-Acyl-sn-glycero-3-phosphoethanolamine (18:0) + coniferonyl-coa → CoA + phosphatidylethanolamine (18:0/18:4(5Z,9Z,12Z,15Z))  (cytosol)
   Genes: CRv4_Au5.s17.g7191.t1 or CRv4_Au5.s3.g10800.t1 or CRv4_Au5.s65.g13657.t1

36. phospholipase A2 (18:0/18:4(5Z,9Z,12Z,15Z)) (PLPSA21801845Z9Z12Z15Z)
   H2O + phosphatidylethanolamine (18:0/18:4(5Z,9Z,12Z,15Z)) → 1-Acyl-sn-glycero-3-phosphoethanolamine (18:0) + coniferonic acid (18:4(5Z,9Z,12Z,15Z))  (cytosol)
   Genes: CRv4_Au5.s10.g155.t1 or CRv4_Au5.s2.g8700.t1 or CRv4_Au5.s3.g10664.t1

37. lysophospholipase (18:0) (LPLPS1AGPE180)
   1-Acyl-sn-glycero-3-phosphoethanolamine (18:0) + H2O → sn-Glycero-3-phosphoethanolamine + H+ + octadecanoate (n-C18:0)  (cytosol)
   Genes: CRv4_Au5.s1.g1012.t1 or CRv4_Au5.s10.g155.t1 or CRv4_Au5.s2.g9006.t1 or CRv4_Au5.s6.g12644.t1

38. glycerophosphodiester phosphodiesterase (GPDDA2), EC 3.1.4.2, 3.1.4.46
   sn-Glycero-3-phosphoethanolamine + H2O → Ethanolamine + Glycerol 3-phosphate + H+  (cytosol)
   Genes: CRv4_Au5.s16.g6730.t1 or CRv4_Au5.s16.g6731.t1 or CRv4_Au5.s17.g7043.t1 or CRv4_Au5.s3.g11213.t1

39. phospholipase D (18:0/18:4(5Z,9Z,12Z,15Z)) (PLPSD1801845Z9Z12Z15Z)
   H2O + phosphatidylethanolamine (18:0/18:4(5Z,9Z,12Z,15Z)) → Ethanolamine + H+ + 1-octadecanoyl,2-(5Z,9Z,12Z,15Z)-octadecatetraenoyl-sn-glycerol 3-phosphate  (cytosol)
   Genes: CRv4_Au5.s13.g4899.t1

40. phospholipase D (18:0/18:3(5Z,12Z,15Z)) (PLPSD1801835Z9Z12Z)
   H2O + phosphatidylethanolamine (18:0/18:3(5Z,9Z,12Z)) → Ethanolamine + H+ + 1-octadecanoyl,2-(5Z,9Z,12Z)-octadecatrienoyl-sn-glycerol 3-phosphate  (cytosol)
   Genes: CRv4_Au5.s13.g4899.t1

41. phospholipase D (18:0/18:2(9Z,12Z)) (PLPSD1801829Z12Z)
   H2O + phosphatidylethanolamine (18:0/18:2(9Z,12Z)) → Ethanolamine + H+ + 1-octadecanoyl,2-(9Z,12Z)-octadecadienoyl-sn-glycerol 3-phosphate  (cytosol)
   Genes: CRv4_Au5.s13.g4899.t1

42. CDP-ethanolamine: diacylglycerol ethanolamine phosphotransferase (18:1(11Z)/18:1(9Z)) (ETHAPT18111Z1819Z)
   1,2-Diacyl-sn-glycerol (1-(11Z)-octadecenoyl,2-(9Z)-octadecenoyl, 18:1(11Z)/18:1(9Z)) + CDPethanolamine → CMP + H+ + phosphatidylethanolamine (18:1(11Z)/18:1(9Z))  (cytosol)
   Genes: CRv4_Au5.s12.g3833.t1

43. phospholipase A2 (18:1(11Z)/18:1(9Z)) (PLPSA218111Z1819Z)
   H2O + phosphatidylethanolamine (18:1(11Z)/18:1(9Z)) → 1-Acyl-sn-glycero-3-phosphoethanolamine (18:1(11Z)) + H+ + octadecenoate (18:1(9Z))  (cytosol)
   Genes: CRv4_Au5.s10.g155.t1 or CRv4_Au5.s2.g8700.t1 or CRv4_Au5.s3.g10664.t1

44. 1-acylglycerophosphoethanolamine O-acyltransferase (18:1(11Z)/18:1(9Z)) (1AGPEAT18111Z1819Z)
   1-Acyl-sn-glycero-3-phosphoethanolamine (18:1(11Z)) + (9Z)-octadecenoyl-coa → CoA + phosphatidylethanolamine (18:1(11Z)/18:1(9Z))  (cytosol)
   Genes: CRv4_Au5.s17.g7191.t1 or CRv4_Au5.s3.g10800.t1 or CRv4_Au5.s65.g13657.t1

45. phospholipase D (18:1(11Z)/18:1(9Z)) (PLPSD18111Z1819Z)
   H2O + phosphatidylethanolamine (18:1(11Z)/18:1(9Z)) → Ethanolamine + H+ + 1-(11Z)-octadecenoyl,2-(9Z)-octadecenoyl-sn-glycerol 3-phosphate  (cytosol)
   Genes: CRv4_Au5.s13.g4899.t1

46. 1-acylglycerophosphoethanolamine O-acyltransferase (18:1(11Z)/18:2(9Z,12Z)) (1AGPEAT18111Z1829Z12Z)
   1-Acyl-sn-glycero-3-phosphoethanolamine (18:1(11Z)) + linoleic coenzyme A → CoA + phosphatidylethanolamine (18:1(11Z)/18:2(9Z,12Z))  (cytosol)
   Genes: CRv4_Au5.s17.g7191.t1 or CRv4_Au5.s3.g10800.t1 or CRv4_Au5.s65.g13657.t1

47. phospholipase A2 (18:1(11Z)/18:2(9Z,12Z)) (PLPSA218111Z1829Z12Z)
   H2O + phosphatidylethanolamine (18:1(11Z)/18:2(9Z,12Z)) → 1-Acyl-sn-glycero-3-phosphoethanolamine (18:1(11Z)) + H+ + linoleic acid (all cis C18:2) n-6  (cytosol)
   Genes: CRv4_Au5.s10.g155.t1 or CRv4_Au5.s2.g8700.t1 or CRv4_Au5.s3.g10664.t1

48. 1-acylglycerophosphoethanolamine O-acyltransferase (18:1(11Z)/18:3(5Z,12Z,15Z)) (1AGPEAT18111Z1835Z9Z12Z)
   1-Acyl-sn-glycero-3-phosphoethanolamine (18:1(11Z)) + pinolenyl-coa → CoA + phosphatidylethanolamine (18:1(11Z)/18:3(5Z,9Z,12Z))  (cytosol)
   Genes: CRv4_Au5.s17.g7191.t1 or CRv4_Au5.s3.g10800.t1 or CRv4_Au5.s65.g13657.t1

49. phospholipase A2 (18:1(11Z)/18:3(5Z,12Z,15Z)) (PLPSA218111Z1835Z9Z12Z)
   H2O + phosphatidylethanolamine (18:1(11Z)/18:3(5Z,9Z,12Z)) → 1-Acyl-sn-glycero-3-phosphoethanolamine (18:1(11Z)) + H+ + pinolenic acid (18:3(5Z,9Z,12Z))  (cytosol)
   Genes: CRv4_Au5.s10.g155.t1 or CRv4_Au5.s2.g8700.t1 or CRv4_Au5.s3.g10664.t1

50. 1-acylglycerophosphoethanolamine O-acyltransferase (18:1(11Z)/18:4(5Z,9Z,12Z,15Z)) (1AGPEAT18111Z1845Z9Z12Z15Z)
   1-Acyl-sn-glycero-3-phosphoethanolamine (18:1(11Z)) + coniferonyl-coa → CoA + phosphatidylethanolamine (18:1(11Z)/18:4(5Z,9Z,12Z,15Z))  (cytosol)
   Genes: CRv4_Au5.s17.g7191.t1 or CRv4_Au5.s3.g10800.t1 or CRv4_Au5.s65.g13657.t1

51. phospholipase A2 (18:1(11Z)/18:4(5Z,9Z,12Z,15Z)) (PLPSA218111Z1845Z9Z12Z15Z)
   H2O + phosphatidylethanolamine (18:1(11Z)/18:4(5Z,9Z,12Z,15Z)) → 1-Acyl-sn-glycero-3-phosphoethanolamine (18:1(11Z)) + coniferonic acid (18:4(5Z,9Z,12Z,15Z))  (cytosol)
   Genes: CRv4_Au5.s10.g155.t1 or CRv4_Au5.s2.g8700.t1 or CRv4_Au5.s3.g10664.t1

52. lysophospholipase (18:1(11Z)) (LPLPS1AGPE18111Z)
   1-Acyl-sn-glycero-3-phosphoethanolamine (18:1(11Z)) + H2O → sn-Glycero-3-phosphoethanolamine + H+ + octadecenoate (18:1(11Z))  (cytosol)
   Genes: CRv4_Au5.s1.g1012.t1 or CRv4_Au5.s10.g155.t1 or CRv4_Au5.s2.g9006.t1 or CRv4_Au5.s6.g12644.t1

53. phospholipase D (18:1(11Z)/18:4(5Z,9Z,12Z,15Z)) (PLPSD18111Z1845Z9Z12Z15Z)
   H2O + phosphatidylethanolamine (18:1(11Z)/18:4(5Z,9Z,12Z,15Z)) → Ethanolamine + H+ + 1-(11Z)-octadecenoyl,2-(5Z,9Z,12Z,15Z)-octadecatetraenoyl-sn-glycerol 3-phosphate  (cytosol)
   Genes: CRv4_Au5.s13.g4899.t1

54. phospholipase D (18:1(11Z)/18:3(5Z,12Z,15Z)) (PLPSD18111Z1835Z9Z12Z)
   H2O + phosphatidylethanolamine (18:1(11Z)/18:3(5Z,9Z,12Z)) → Ethanolamine + H+ + 1-(11Z)-octadecenoyl,2-(5Z,9Z,12Z)-octadecatrienoyl-sn-glycerol 3-phosphate  (cytosol)
   Genes: CRv4_Au5.s13.g4899.t1

55. phospholipase D (18:1(11Z)/18:2(9Z,12Z)) (PLPSD18111Z1829Z12Z)
   H2O + phosphatidylethanolamine (18:1(11Z)/18:2(9Z,12Z)) → Ethanolamine + H+ + 1-(11Z)-octadecenoyl,2-(9Z,12Z)-octadecadienoyl-sn-glycerol 3-phosphate  (cytosol)
   Genes: CRv4_Au5.s13.g4899.t1

56. CDP-ethanolamine: diacylglycerol ethanolamine phosphotransferase (18:1(9Z)/18:1(9Z)) (ETHAPT1819Z1819Z)
   1,2-Diacyl-sn-glycerol (1,2-di-(9Z)-octadecenoyl, 18:1(9Z)/18:1(9Z)) + CDPethanolamine → CMP + H+ + phosphatidylethanolamine (18:1(9Z)/18:1(9Z))  (cytosol)
   Genes: CRv4_Au5.s12.g3833.t1

57. phospholipase A2 (18:1(9Z)/18:1(9Z)) (PLPSA21819Z1819Z)
   H2O + phosphatidylethanolamine (18:1(9Z)/18:1(9Z)) → 1-Acyl-sn-glycero-3-phosphoethanolamine (18:1(9Z)) + H+ + octadecenoate (18:1(9Z))  (cytosol)
   Genes: CRv4_Au5.s10.g155.t1 or CRv4_Au5.s2.g8700.t1 or CRv4_Au5.s3.g10664.t1

58. 1-acylglycerophosphoethanolamine O-acyltransferase (18:1(9Z)/18:1(9Z)) (1AGPEAT1819Z1819Z)
   1-Acyl-sn-glycero-3-phosphoethanolamine (18:1(9Z)) + (9Z)-octadecenoyl-coa → CoA + phosphatidylethanolamine (18:1(9Z)/18:1(9Z))  (cytosol)
   Genes: CRv4_Au5.s17.g7191.t1 or CRv4_Au5.s3.g10800.t1 or CRv4_Au5.s65.g13657.t1

59. phospholipase D (18:1(9Z)/18:1(9Z)) (PLPSD1819Z1819Z)
   H2O + phosphatidylethanolamine (18:1(9Z)/18:1(9Z)) → Ethanolamine + H+ + 1,2-di-(9Z)-octadecenoyl-sn-glycerol 3-phosphate  (cytosol)
   Genes: CRv4_Au5.s13.g4899.t1

60. 1-acylglycerophosphoethanolamine O-acyltransferase (18:1(9Z)/18:2(9Z,12Z)) (1AGPEAT1819Z1829Z12Z)
   1-Acyl-sn-glycero-3-phosphoethanolamine (18:1(9Z)) + linoleic coenzyme A → CoA + phosphatidylethanolamine (18:1(9Z)/18:2(9Z,12Z))  (cytosol)
   Genes: CRv4_Au5.s17.g7191.t1 or CRv4_Au5.s3.g10800.t1 or CRv4_Au5.s65.g13657.t1

61. phospholipase A2 (18:1(9Z)/18:2(9Z,12Z)) (PLPSA21819Z1829Z12Z)
   H2O + phosphatidylethanolamine (18:1(9Z)/18:2(9Z,12Z)) → 1-Acyl-sn-glycero-3-phosphoethanolamine (18:1(9Z)) + H+ + linoleic acid (all cis C18:2) n-6  (cytosol)
   Genes: CRv4_Au5.s10.g155.t1 or CRv4_Au5.s2.g8700.t1 or CRv4_Au5.s3.g10664.t1

62. 1-acylglycerophosphoethanolamine O-acyltransferase (18:1(9Z)/18:3(5Z,12Z,15Z)) (1AGPEAT1819Z1835Z9Z12Z)
   1-Acyl-sn-glycero-3-phosphoethanolamine (18:1(9Z)) + pinolenyl-coa → CoA + phosphatidylethanolamine (18:1(9Z)/18:3(5Z,9Z,12Z))  (cytosol)
   Genes: CRv4_Au5.s17.g7191.t1 or CRv4_Au5.s3.g10800.t1 or CRv4_Au5.s65.g13657.t1

63. phospholipase A2 (18:1(9Z)/18:3(5Z,12Z,15Z)) (PLPSA21819Z1835Z9Z12Z)
   H2O + phosphatidylethanolamine (18:1(9Z)/18:3(5Z,9Z,12Z)) → 1-Acyl-sn-glycero-3-phosphoethanolamine (18:1(9Z)) + H+ + pinolenic acid (18:3(5Z,9Z,12Z))  (cytosol)
   Genes: CRv4_Au5.s10.g155.t1 or CRv4_Au5.s2.g8700.t1 or CRv4_Au5.s3.g10664.t1

64. 1-acylglycerophosphoethanolamine O-acyltransferase (18:1(9Z)/18:4(5Z,9Z,12Z,15Z)) (1AGPEAT1819Z1845Z9Z12Z15Z)
   1-Acyl-sn-glycero-3-phosphoethanolamine (18:1(9Z)) + coniferonyl-coa → CoA + phosphatidylethanolamine (18:1(9Z)/18:4(5Z,9Z,12Z,15Z))  (cytosol)
   Genes: CRv4_Au5.s17.g7191.t1 or CRv4_Au5.s3.g10800.t1 or CRv4_Au5.s65.g13657.t1

65. phospholipase A2 (18:1(9Z)/18:4(5Z,9Z,12Z,15Z)) (PLPSA21819Z1845Z9Z12Z15Z)
   H2O + phosphatidylethanolamine (18:1(9Z)/18:4(5Z,9Z,12Z,15Z)) → 1-Acyl-sn-glycero-3-phosphoethanolamine (18:1(9Z)) + coniferonic acid (18:4(5Z,9Z,12Z,15Z))  (cytosol)
   Genes: CRv4_Au5.s10.g155.t1 or CRv4_Au5.s2.g8700.t1 or CRv4_Au5.s3.g10664.t1

66. lysophospholipase (18:1(9Z)) (LPLPS1AGPE1819Z)
   1-Acyl-sn-glycero-3-phosphoethanolamine (18:1(9Z)) + H2O → sn-Glycero-3-phosphoethanolamine + H+ + octadecenoate (18:1(9Z))  (cytosol)
   Genes: CRv4_Au5.s1.g1012.t1 or CRv4_Au5.s10.g155.t1 or CRv4_Au5.s2.g9006.t1 or CRv4_Au5.s6.g12644.t1

67. phospholipase D (18:1(9Z)/18:4(5Z,9Z,12Z,15Z)) (PLPSD1819Z1845Z9Z12Z15Z)
   H2O + phosphatidylethanolamine (18:1(9Z)/18:4(5Z,9Z,12Z,15Z)) → Ethanolamine + H+ + 1-(9Z)-octadecenoyl,2-(5Z,9Z,12Z,15Z)-octadecatetraenoyl-sn-glycerol 3-phosphate  (cytosol)
   Genes: CRv4_Au5.s13.g4899.t1

68. phospholipase D (18:1(9Z)/18:3(5Z,12Z,15Z)) (PLPSD1819Z1835Z9Z12Z)
   H2O + phosphatidylethanolamine (18:1(9Z)/18:3(5Z,9Z,12Z)) → Ethanolamine + H+ + 1-(9Z)-octadecenoyl,2-(5Z,9Z,12Z)-octadecatrienoyl-sn-glycerol 3-phosphate  (cytosol)
   Genes: CRv4_Au5.s13.g4899.t1

69. phospholipase D (18:1(9Z)/18:2(9Z,12Z)) (PLPSD1819Z1829Z12Z)
   H2O + phosphatidylethanolamine (18:1(9Z)/18:2(9Z,12Z)) → Ethanolamine + H+ + 1-(9Z)-octadecenoyl,2-(9Z,12Z)-octadecadienoyl-sn-glycerol 3-phosphate  (cytosol)
   Genes: CRv4_Au5.s13.g4899.t1

70. 1-acylglycerophosphoethanolamine O-acyltransferase (18:2(9Z,12Z)/18:3(5Z,12Z,15Z)) (1AGPEAT1829Z12Z1835Z9Z12Z)
   1-Acyl-sn-glycero-3-phosphoethanolamine (18:2(9Z,12Z)) + pinolenyl-coa → CoA + phosphatidylethanolamine (18:2(9Z,12Z)/18:3(5Z,9Z,12Z))  (cytosol)
   Genes: CRv4_Au5.s17.g7191.t1 or CRv4_Au5.s3.g10800.t1 or CRv4_Au5.s65.g13657.t1

71. phospholipase A2 (18:2(9Z,12Z)/18:3(5Z,12Z,15Z)) (PLPSA21829Z12Z1835Z9Z12Z)
   H2O + phosphatidylethanolamine (18:2(9Z,12Z)/18:3(5Z,9Z,12Z)) → 1-Acyl-sn-glycero-3-phosphoethanolamine (18:2(9Z,12Z)) + H+ + pinolenic acid (18:3(5Z,9Z,12Z))  (cytosol)
   Genes: CRv4_Au5.s10.g155.t1 or CRv4_Au5.s2.g8700.t1 or CRv4_Au5.s3.g10664.t1

72. lysophospholipase (18:2(9Z,12Z)) (LPLPS1AGPE1829Z12Z)
   1-Acyl-sn-glycero-3-phosphoethanolamine (18:2(9Z,12Z)) + H2O → sn-Glycero-3-phosphoethanolamine + H+ + linoleic acid (all cis C18:2) n-6  (cytosol)
   Genes: CRv4_Au5.s1.g1012.t1 or CRv4_Au5.s10.g155.t1 or CRv4_Au5.s2.g9006.t1 or CRv4_Au5.s6.g12644.t1

73. phospholipase D (18:2(9Z,12Z)/18:3(5Z,12Z,15Z)) (PLPSD1829Z12Z1835Z9Z12Z)
   H2O + phosphatidylethanolamine (18:2(9Z,12Z)/18:3(5Z,9Z,12Z)) → Ethanolamine + H+ + 1-(9Z,12Z)-octadecadienoyl,2-(5Z,9Z,12Z)-octadecatrienoyl-sn-glycerol 3-phosphate  (cytosol)
   Genes: CRv4_Au5.s13.g4899.t1